Synaptic Vesicle Protein 2A Interacts With Key Pathogenic Factors in Alzheimer’s Disease: Implications for Treatment
The Synaptic Vesicle Protein 2A Interacts With Key Pathogenic Factors in Alzheimer’s Disease: Implications for Treatment. Yanyan Kong, et al. Front Cell Dev Biol. 2021;9:609908. PMC8282058, F6

Schematic diagram showing that the deficiency of SV2A up-regulates Tau expression to reduce the inhibition of the impairment of synaptic vesicle information transmission, up-regulates BACE1 expression, and inhibits GBR-stabilizing APP on the cell surface, thus promoting the proteolysis of APP to Aβ. SV2A also regulates the PI3K pathway. SV2A regulates AD-related proteins via the above three ways.

Text mining of the figure suggests these Homo sapiens genes: SV2A, BACE1, APP, IGF2, IGF2R
Text mining of the figure suggests these Mus musculus genes: Sv2a, Bace1, App, Igf2r
